# Lincomycin
KEGG drug group DG00607

[Class]
Antibacterial
DG01578  Lincosamide antibiotic

[Members]
D00223  Lincomycin (USAN/INN)
D02346  Lincomycin hydrochloride hydrate (JP18/USP)  <JP/US>

[Comment]
ATC code: J01FF02
